Pathway figure: Action of targeted therapies in PIRDs
Paper: Primary Immune Regulatory Disorders and Targeted Therapies. Burcu Kolukısa, et al. Turk J Haematol. 2021 Mar;38(1):1-14. PMC7927447, F2
Candidate Homo sapiens genes, from OCR of the figure and alias matching: APC, PTEN, TCPT, TOE1

Caption: Mechanisms of action of targeted therapies in PIRDs. (A) CTLA4-Fc-fusion proteins (abatacept, belatacept). (B) Inhibitors of the PI3K complex (leniolisib, nemiralisib, seletalisib) and mTOR inhibitor (sirolimus). The PI3K signaling pathway activates AKT serine/threonine kinase, which then phosphorylates mTOR and promotes protein translation, cell growth, survival, and proliferation. (C) JAK inhibitors (jakinibs) and anti-IL-6 (tocilizumab). Created by BioRender.com.PTEN: Phosphatase and tensin homolog; PDK1: phosphoinositide-dependent kinase-1; AKT: AKT serine/threonine kinase; S6K: ribosomal protein S6 kinase; 4EBP1: eukaryotic translation initiation factor 4E-binding protein; mTOR: mechanistic target of rapamycin complex.
